The involvement of APPL1 in synaptic NMDA receptor-dependent neuroprotection
Adaptor Protein APPL1 Couples Synaptic NMDA Receptor with Neuronal Prosurvival Phosphatidylinositol 3-Kinase/Akt Pathway. Yu-bin Wang, et al. J Neurosci. 2012 Aug 29;32(35):11919-11929. PMC6621526, F11

Schematic illustration of the involvement of APPL1 in synaptic NMDA receptor-dependent neuroprotection. Left, Synaptic NMDAR activity induces the recruitment of APPL1/PI3K/Akt to the NMDAR complex. APPL1 binds to the NMDAR complex through the PDZ interaction with PSD95. The formation of this complex facilitates the signaling from NMDARs to the Akt pathway. Local Ca2+ influx via NMDARs activates calmodulin. Calmodulin directly binds to and activates PI3K () or indirectly activates PI3K through the Ras pathway (). PI3K then phosphorylates and activates Akt, and phospho-Akt phosphorylates and regulates many intracellular substrates implicated in neuroprotection. Right, Treatment with Tat-APPL1CT peptide that blocks the APPL1–PSD95 interaction (1) or knockdown of APPL1 (2) dissociates PI3K and Akt from the NMDAR complex. Under this circumstance, synaptic NMDAR activity does not activate the PI3K/Akt cascade or the downstream prosurvival pathway.

Automatic matches of the figure's words to Homo sapiens gene names (unchecked): GRIN3B, AKT1, AKT3, PIK3CG, GRIN1, PIK3R3, DLG4, APPL1, GRIN2B, GRIN3A, GRIN2A, GRIN2C, GRIN2D, PIK3R6, PIK3R5, PIK3R4, PIK3CA, PIK3CD, PIK3CB, AKT2
